# nitrate reductase (NADPH)
EC 1.7.1.3
Class: Oxidoreductases > Acting on other nitrogenous compounds as donors > With NAD+ or NADP+ as acceptor
Systematic name: nitrite:NADP+ oxidoreductase
Also called: assimilatory nitrate reductase (ambiguous); assimilatory reduced nicotinamide adenine dinucleotide phosphate-nitrate reductase; NADPH-nitrate reductase; assimilatory NADPH-nitrate reductase; triphosphopyridine nucleotide-nitrate reductase; NADPH:nitrate reductase; nitrate reductase (NADPH2); NADPH2:nitrate oxidoreductase

Reaction
* nitrite + NADP+ + H2O = nitrate + NADPH + H+

Reactions in KEGG
* Nitrite + NADP+ + H2O <=> Nitrate + NADPH + H+ (R00796)

Substrates
* nitrite; NADP+; H2O

Products
* nitrate; NADPH; H+

Pathways
* Nitrogen metabolism (map00910)
* Metabolic pathways (map01100)
* Microbial metabolism in diverse environments (map01120)
* Nitrogen cycle (map01310)

Comment
* An iron-sulfur molybdenum flavoprotein.

Orthologs
* nitrate reductase (NAD(P)H) (NR, K10534): Arabidopsis NIA2, NIA1

History
* EC 1.7.1.3 created 1961 as EC 1.6.6.3, transferred 2002 to EC 1.7.1.3

References
* Nason A. Nitrate reductases. In: Boyer PD, Lardy H, Myrback K (eds). The Enzymes. 2nd ed. Vol. 7. New York: Academic Press; 1963. p. 587-607.
* NASON A and EVANS HJ. Triphosphopyridine nucleotide-nitrate reductase in Neurospora. J Biol Chem 202:655-73 (1953) PMID:13061490
* NICHOLAS DJ and NASON A. Molybdenum and nitrate reductase. II. Molybdenum as a constituent of nitrate reductase. J Biol Chem 207:353-60 (1954) PMID:13152110
* Taniguchi H et al. Ann Acad Sci Fenn Ser A II 60:200 (1955)
* Berks BC et al. Enzymes and associated electron transport systems that catalyse the respiratory reduction of nitrogen oxides and oxyanions. Biochim Biophys Acta 1232:97-173 (1995) PMID:8534676
